# AlsR - Enterobacteriales

Organism: Enterobacteriales
Source: RegPrecise 3
Regulator type: Transcription factor
Regulation mode: repressor
Genomes: Citrobacter koseri ATCC BAA-895 (8 genes); Escherichia coli str. K-12 substr. MG1655 (7 genes)
Most common sites: GGCCTGTTCTACACACC, AATGAGTCAGTCAGAAT, GGTGTGTAGAACAGGCC, GATCTGTTTTACAGAGT, ACTCTGTAAAACAGATC

Regulated gene orthologs, most conserved first:
- alsR (Transcriptional regulator of D-allose utilization, RpiR family): 2 of 2 genomes (CKO_03784, b4089)
- alsB (D-allose ABC transporter, substrate-binding component): 2 of 2 genomes (CKO_03785, b4088)
- alsA (D-allose ABC transporter, ATPase component): 2 of 2 genomes (CKO_03786, b4087)
- alsC (D-allose ABC transporter, permease component): 2 of 2 genomes (CKO_03787, b4086)
- alsE (D-allulose-6-phosphate 3-epimerase (EC 5.1.3.-)): 2 of 2 genomes (CKO_03788, b4085)
- alsK (D-allose kinase (EC 2.7.1.55)): 2 of 2 genomes (CKO_03789, b4084)
- rpiB (D-allose-6-phosphate isomerase (EC 5.3.1.-) / Ribose 5-phosphate isomerase B (EC 5.3.1.6)): 2 of 2 genomes (CKO_03782, b4090)

Biological process: Allose utilization
Effector: D-allose
Regulator family: RpiR
